Pathway: coenzyme F420 biosynthesis
Organism: Thermomicrobium roseum (strain ATCC 27502 / DSM 5159 / P-2)

Class: Cofactor biosynthesis

Member: Phosphoenolpyruvate guanylyltransferase, gene fbiD (trd_A0802), UniProt B9L4T8, EC 2.7.7.105
  phosphoenolpyruvate + GTP + H(+) = enolpyruvoyl-2-diphospho-5'-guanosine + diphosphate [RHEA:30519]
  Function: Guanylyltransferase that catalyzes the activation of phosphoenolpyruvate (PEP) as enolpyruvoyl-2-diphospho-5'-guanosine, via the condensation of PEP with GTP. It is involved in the biosynthesis of coenzyme F420, a hydride carrier cofactor.
  Evidence for the pathway: by sequence model
